pdcd2l (ZFIN:ZDB-GENE-040426-967)
Organism: Danio rerio
Type: Gene Ontology causal activity model

Annotated activities:
- pdcd2l has no recorded molecular function [no data found: GO_REF:0000015]
- pdcd2l acts causally upstream of or within apoptotic process involved in blood vessel morphogenesis [mutant phenotype: PMID 27834691]